The SOS signaling pathway for the regulation of Na+ homeostasis and salt tolerance in Arabidopsis
From Laboratory to Field. Using Information from Arabidopsis to Engineer Salt, Cold, and Drought Tolerance in Crops. James Z. Zhang, et al. Plant Physiol. 2004 Jun;135(2):615-621. PMC514097, F1

The SOS signaling pathway for the regulation of Na+ homeostasis and salt tolerance in Arabidopsis. High Na+ stress triggers a calcium signal that activates the SOS3-SOS2 protein kinase complex, which then stimulates the Na+/H+ exchange activity of SOS1 at the plasma membrane. SOS2 also activates Na+/H+ (AtNHX) and Ca2+/H+ (CAX1) exchangers on the vacuolar membrane. The protein phosphatase ABI2 has been shown to physically interact with SOS2 and is proposed to inactivate SOS2. The SOS pathway may down-regulate the activity of Na+ influx transporters (AtHKT1 and NCS). SOS1 in gray indicates that this transporter may also have a sensory role. Dotted lines indicate possible regulation.

Text mining of the figure suggests these Homo sapiens genes: SOS2, SOS1, CA1, ABI2
